NRPS-PCP-Proteins (cpd27663) in ModelSEED biochemistry

formula C14H26N3O8PR2S, charge 0; SMILES *[NH2+][C@@H](COP(=O)([O-])OCC(C)(C)[C@@H](O)C(=O)NCCC(=O)NCCS)C(*)=O

MetaCyc NRPS-PCP-Proteins

Formed in:
- 2 5-amino-2-(2-{[1-(2-amino-3-phenylpropanoyl)pyrrolidin-2-yl]formamido}-3-methylbutanamido)-N-(5-methyl-2-oxohexan-3-yl)pentanamide-[acp] <=> 2 H+ + Gramicidin S + 2 NRPS-PCP-Proteins (rxn25766)
Consumed in:
- ATP + L-Phenylalanine + NRPS-PCP-Proteins <=> PPi + AMP + (3R)-3-amino-4-phenylbutan-2-one-[NRPS-pcp] (rxn25764)